Threonine
Danio rerio, Comparative Toxicogenomics Database, MeSH D013912

Effects on cell and tissue processes:
- [bisphenol A affects amino acid metabolic process] which results in increased abundance of Threonine, in Tissues (PMID 36152365)
- [bisphenol AF affects amino acid metabolic process] which results in increased abundance of Threonine, in Tissues (PMID 36152365)
- [bisphenol F affects amino acid metabolic process] which results in increased abundance of Threonine, in Tissues (PMID 36152365)
- [[Polypropylenes results in increased abundance of Microplastics] which affects metabolic process] which results in decreased abundance of Threonine, in Intestines (PMID 39288879)
- [mefentrifluconazole affects threonine metabolic process] which affects the abundance of Threonine, in Liver (PMID 34999168)
